Pathway figure: Sensing of the Microbial Neighborhood by Candida albicans
Paper: Sensing of the Microbial Neighborhood by Candida albicans . Emily M. Mallick, et al. PLoS Pathog. 2013 Oct;9(10):e1003661. PMC3814570, F1

Caption: (A) Schematic representation of how C. albicans morphology and biofilm formation is regulated by quorum sensing and signaling with other microbial species. (B) Farnesol and 3-oxo-C(12)-homoserine lactone both act on the Ras1 pathway to inhibit the yeast-to-hyphal transition by inhibiting Cyr1 and cAMP signaling.
